MRPL28 (mitochondrial ribosomal protein L28)
Signalling relations curated in SPIKE. Organism: Homo sapiens.

Interacts with: TUBB3 (IP) [PMID 16169070]; TUBB4A (Y2H) [PMID 17145710]